EC 7.4.2.5: bacterial ABC-type protein transporter (BRENDA) (part 5 of 6)

Molecular weight:
- 101000 Da (monomer, predicted molecular mass); Escherichia coli [Hou 2008]
- 102000 Da; Bacteria [Robson 2007]
- 102000 Da (2 * 102000, gel filtration, furthermore electron paramagnetic resonance spectroscopy used to identify the interactive binding surface of SecA); Escherichia coli [Cooper 2008]
- 102000 Da (monomer); Pseudomonas aeruginosa [Yu 2006]
- 106000 Da (monomer, predicted molecular mass, determined by SDS-PAGE); Mycobacterium tuberculosis [Hou 2008]
- 109000 Da (Streptococcus parasanguis strain VT1700, expressed from plasmid, deletion mutant, residues 590-676 are deleted, GFP-tag, 86.8% in the membrane); Streptococcus parasanguinis [Chen 2006]
- 17100 Da (2 * 17100, isoform PEPT1, X-ray crystallography); Mus musculus [Beale 2015]
- 20000 Da (TMD0 subunit); Homo sapiens [Demirel 2010]
- 200000 Da (molecular weight depends on dimerization rate which depends on concentration of SecA and KCl: at 100 nM KCl molecular weight is 200000 Da, at 300 nM KCl molecular weight is around 140000 Da (both at 1microM SecA), monomer-dimer equilibrium is altered in SecA mutants: mutants lacking 2 to 11 residues of the amino terminus of SecA failed to form dimers at 1microM SecA and 300 nM KCl, determination by gel filtration controlling eluate by photodiode array UV/Vis detector, a differential refractometer and a static, multiangle laser light scattering detector); Escherichia coli [Das 2008]
- 200000 Da (tandem SecAA, determined by SDS-PAGE); Escherichia coli [Wang 2008]
- 20100 Da (2 * 20100, isoform PEPT2, X-ray crystallography); Rattus norvegicus [Beale 2015]
- 204000 Da (dimer, gel filtration coupled with static light scatter); Escherichia coli [Mao 2009]
- 22300 Da (SpaG, nucleotide sequence); Bacillus subtilis [Klein 1994]
- 27000 Da (mutant PaSecAN236, determined by SDS-PAGE); Pseudomonas aeruginosa [Yu 2006]
- 28400 Da (LctG, nucleotide sequence); Lactococcus lactis [Rince 1997]
- 29000 Da (nucleotide-binding domain of TAP1, determined by SDS-PAGE); Homo sapiens [Ernst 2006]
- 29200 Da (LctE, nucleotide sequence); Lactococcus lactis [Rince 1997]
- 34000 Da (2 * 34000, SDS-PAGE); Saccharomyces cerevisiae [Janas 2003]
- 34400 Da (LctF, nucleotide sequence); Lactococcus lactis [Rince 1997]
- 50200 Da (SpaF, nucleotide sequence); Bacillus subtilis [Klein 1994]
- 54000 Da (Streptococcus parasanguis strain VT1697, expressed from plasmid, deletion mutant, residues 1-330 are deleted); Streptococcus parasanguinis [Chen 2006]
- 60000 Da (TAPL core complex); Homo sapiens [Demirel 2010]
- 64000 Da (Streptococcus parasanguis strain VT1574, expressed from chromosomal locus, deletion mutant, residues 331-583 are deleted, 83.6% in the membrane); Streptococcus parasanguinis [Chen 2006]
- 64000 Da (Streptococcus parasanguis strain VT1584, expressed from chromosomal locus, deletion mutant); Streptococcus parasanguinis [Chen 2006]
- 65000 Da (Streptococcus parasanguis strain VT1694, expressed from plasmid, deletion mutant, residues 578-797 are deleted, 76.6% in the membrane); Streptococcus parasanguinis [Chen 2006]
- 66000 Da (gel filtration in presence of MgATP2- and BeFx or orthovanadate); Saccharomyces cerevisiae [Janas 2003]
- 70000 Da (TAP2, determined by SDS-PAGE); Rattus norvegicus [Keusekotten 2006]
- 70000 Da (monomer, determined by SDS-PAGE and immunoblotting); Homo sapiens [Demirel 2007]
- 70000 Da (wild-type); Homo sapiens [Demirel 2010]
- 72000 Da (TAP1, determined by SDS-PAGE); Rattus norvegicus [Keusekotten 2006]
- 72000 Da (determined by SDS-PAGE); Homo sapiens [Zhao 2008]
- 79000 Da (Streptococcus parasanguis strain VT1584, expressed from plasmid, deletion mutant, residues 678-779 are deleted, 68.0% in the membrane); Streptococcus parasanguinis [Chen 2006]
- 80000 Da (HylB, nucleotide sequence); Escherichia coli [Koronakis 1993]
- 81000 Da (Streptococcus parasanguis strain VT1583, expressed from chromosomal locus, deletion mutant, residues 590-676 are deleted); Streptococcus parasanguinis [Chen 2006]
- 81000 Da (Streptococcus parasanguis strain VT1700, expressed from chromosomal locus, deletion mutant, residues 590-676 are deleted); Streptococcus parasanguinis [Chen 2006]
- 81000 Da (Streptococcus parasanguis strain VT1702, expressed from chromosomal locus, deletion mutant, residues 590-676 are deleted); Streptococcus parasanguinis [Chen 2006]
- 82000 Da (Streptococcus parasanguis strain VT1702, expressed from plasmid, deletion muatnt, 1-330 are deleted, GFP-tag, 84.4% in the membrane); Streptococcus parasanguinis [Chen 2006]
- 85400 Da (monomer, predicted molecular mass, determined by SDS-PAGE); Mycobacterium tuberculosis [Hou 2008]
- 92000 Da (Streptococcus parasanguis strain FW213, expressed from chromosomal locus, full-length protein, 95.5% in the membrane); Streptococcus parasanguinis [Chen 2006]
- 92000 Da (Streptococcus parasanguis strain VT1694, expressed from chromosomal locus, full-length protein); Streptococcus parasanguinis [Chen 2006]
- 92000 Da (Streptococcus parasanguis strain VT1697, expressed from chromosomal locus, full-length protein); Streptococcus parasanguinis [Chen 2006]
- 93000 Da (mutant SecAdelta11/N95, determined by SDS-PAGE); Escherichia coli [Wang 2008]
- 95000 Da (determined by SDS-PAGE); Escherichia coli [Hou 2008]
- 97000 Da (SecA, determined by SDS-PAGE); Escherichia coli [Wang 2008]
- 97000 Da (determined by SDS-PAGE); Escherichia coli [Sugai 2007]

pH optimum:
- 6.5 (wild-type); Escherichia coli [Jensen 2012]
- 7 (ATPase activity assay); Mycobacterium tuberculosis [Hou 2008]
- 7-7.5 (mutants E388D, E388Q); Escherichia coli [Jensen 2012]
- 7.6 (ATPase activity assay); Pseudomonas aeruginosa [Yu 2006]
- 8; Escherichia coli [Benabdelhak 2005]
- 8 (ATPase activity assay); Homo sapiens [Ernst 2006]

pH range:
- an increased luminal pH results in decreased intestinal dipeptide transport in freshwater-acclimated fish; Fundulus heteroclitus [Bucking 2012]
- an increased luminal pH results in decreased intestinal dipeptide transport in freshwater-acclimated fish but suggests an increased dipeptide transport in seawater-acclimated fish; Fundulus heteroclitus [Bucking 2012]
- 6-10 (mutant Q701H); Homo sapiens [Ernst 2006]
- 6-7 (mutant D668/Q701H); Homo sapiens [Ernst 2006]
- 7-8.5 (pH 7.0: about 75% of maximal activity, pH 8.5: about 85% of maximal activity); Escherichia coli [Benabdelhak 2005]
- 8-9; Saccharomyces cerevisiae [Janas 2003]

Temperature optimum:
- 25 °C (ATPase activity assay); Mycobacterium tuberculosis [Hou 2008]
- 30 °C (ATPase activity assay); Homo sapiens, Pseudomonas aeruginosa [Ernst 2006, Yu 2006]
- 30 °C (ATPase and translocation assay); Escherichia coli [Or 2007]
- 30 °C (peptide transport assay); Rattus norvegicus [Keusekotten 2006]
- 32 °C (peptide transport assay); Homo sapiens [Koch 2006, Demirel 2007, Plewnia 2007]
- 37 °C (ATPase and translocation assay); Escherichia coli [Or 2007]
- 37 °C (peptide transport assay); Homo sapiens [Zhao 2008]

Stability:
- SecYEG binding stabilizes a cold sodium dodecylsulfate-resistant dimeric state of SecA; Escherichia coli [de Keyzer 2005]

Storage:
- -80°C, the ATPase domain is indefinitly stable in phosphate or Tris buffer, pH 8, in the absence of ATP concentrations of up to 25 mg/ml; Escherichia coli [Benabdelhak 2005]
- 4°C, the ATPase domain is stable for at least 2 days in phosphate or Tris buffer, pH 8, in the absence of ATP concentrations of up to 25 mg/ml; Escherichia coli [Benabdelhak 2005]

Crystal structure:
- 2.8 A resolution crystal structure; Thermus thermophilus [Vassylyev 2006]
- crystallization by hanging-drop vapour-diffusion technique in two different space groups P2(1(2))21 (a = b = 168.6 A, c = 149.8 A) and P6(1(5))22 (a = b = 130.9 A, c = 564.6 A). The crystals, improved by macroseeding, diffract to beyond 2.8 A and 3.5 A resolution for the trigonal and hexagonal crystal forms, respectively; Thermus thermophilus [Vassylyeva 2006]
- crystals diffracting to 2.4 A resolution are obtained using the vapour-diffusion technique with sitting drops. The crystals belong to the monoclinic space group C2, with unit-cell parameters a = 203.4, b = 49.8, c = 100.8 A, alpha = gamma = 90.0°, beta = 119°. A selenomethionine derivative is prepared; Enterococcus faecalis [Meining 2006]
- EPR spectroscopy using covalently attached 2,2,5,5-tetramethylpyrrolidine-1-oxyl spin probes, and 2,2,6,6-tetramethylpiperidine-1-oxyl-4-amino-4-carboxylic acid spin-labeled peptides. The side-chains' mobility is strongly restricted at the ends of the peptide, whereas the central region is flexible, suggesting a central peptide bulge. Peptides bind to TAP in an extended kinked structure, analogous to those bound to MHC class I proteins; Homo sapiens [Herget 2011]
- extracellular domain from isoform PepT1, sitting drop vapor diffusion method, using 20% (w/v) polyethylene glycol 6000, 0.1 M MES (pH 6.0), and 0.2 M ammonium chloride; Mus musculus [Beale 2015]
- extracellular domain from isoform PepT2, sitting drop vapor diffusion method, using 0.2 M (NH4)3 citrate (pH 5.8) and 21% PEG (w/v) 3350; Rattus norvegicus [Beale 2015]
- homology modeling based on the crystal structure of the Shewanella oneidensis peptide transporter PepTso, identifies Glu56 and Arg305 as potential periplasmic gating residues; Escherichia coli [Malle 2011]
- molecular docking of inhibitor 2-((4-azidobenzyl)thio)-4-(4-(benzyloxy)phenyl)-6-oxo-1,6-dihydropyrimidine-5-carbonitrile. The azido group points towards hydrophilic residues including A/Asp512, A/Arg509, A/Gly510 and A/Thr511. The torsion around the -CH2O- atoms between the two phenyl groups allows the terminal phenyl group to rest in a pocket away from the hydrophilic residues B/Thr511, B/Gly510 and B/Glu487. Most of the active inhibitors seem to bind at the interface of chains A and B; Escherichia coli [Chaudhary 2015]
- recombinant cytosolic ATP-binding domain, N-terminal His-tag; Escherichia coli [Kranitz 2002]
- recombinant nucleotide-binding domain; Escherichia coli [Schmitt 2003]
- to 1.9 A resolution. Structure represents an intermediate state during the transition of the clamp from an open to a closed conformation. Closure of the clamp occurs in two phases, an initial movement of polypeptide cross-linking domain PPXD, helical scaffold domain HSD, and helical wing domain HWD as a unit, followed by a movement of PPXD alone toward nucleotide-binding domain NBD2. The substrate associates with the back of the clamp by dynamic hydrogen bonding and the clamp is laterally closed by a conserved loop of the PPXD; Thermotoga maritima [Chen 2015]

Cloning:
- a set of N-terminally truncated human TAP variants are generated, PCR products are cloned into the vector pFASTBac Dual for expression in the Baculovirus system; Homo sapiens [Koch 2006]
- baculoviruses encoding a histidine-tagged and a green fluorescent protein tagged version of TAP1, and a yellow fluorescent protein-tagged version of TAP2 are obtained; Homo sapiens [Perria 2006]
- by SecA-overproducing Escherichia coli strain RR1/pMAN400; Escherichia coli [Ahn 2009]
- different plasmids are used, Ara and Lac promoter controlled; Escherichia coli [Mori 2006]
- exeA, subcloned into pEI14b, expressed in Escherichia coli; Aeromonas hydrophila [Howard 1996]
- expressed in a SecA-overproducing Escherichia coli strain; Escherichia coli [Robson 2009]
- expressed in Chinese hamster ovary cells; Homo sapiens [Poirier 2012]
- expressed in Escherichia coli; Homo sapiens [Tumulka 2013]
- expressed in Escherichia coli after stimulation with 1 mM isopropyl-beta-D-thiogalactoside; Escherichia coli [Erlandson 2008b]
- expressed in Escherichia coli harboring a special plasmid; Escherichia coli [Mao 2009]
- expressed in Escherichia coli strain BL21(DE3) harboring a special plasmid; Escherichia coli [Cooper 2008]
- expressed in Escherichia coli strain Bl21DE3 as a recombinant C-terminal His6-tagged protein; Thermotoga maritima, Bacillus subtilis [Zimmer 2008]
- expressed in Escherichia coli using special plasmids; Escherichia coli [Das 2008]
- expressed in HeLa cells; Homo sapiens [Demirel 2010]
- expressed in MEF cells; Homo sapiens [Demirel 2010]
- expressed in Nicotiana tabacum protoplasts and leaf epidermal cells; Arabidopsis thaliana [Komarova 2012]
- expressed in Xenopus laevis oocytes; Oryctolagus cuniculus [Warsi 2015]
- expression in Caco-2 cells and HeLa cells; Homo sapiens [Geissler 2010]
- expression in Escherichia coli; Mycobacterium tuberculosis [Prabudiansyah 2015]
- expression in Pichia pastoris; Homo sapiens [Herget 2011]
- expression in spontaneous hypertensive rat kidney proximal tubule cells; Rattus norvegicus [Geissler 2010]
- expression in Xenopus laevis and Saccharomyces cerevisiae; Arabidopsis thaliana [Weichert 2012]
- expression in Xenopus laevis oocyte; Arabidopsis thaliana [Hammes 2010]
- expression in Xenopus laevis oocytes; Homo sapiens [Flaten 2011]
- expression of a truncated form of SecA lacking the C-terminal inhibitory domain; Escherichia coli [Chaudhary 2015]
- genes haf-4 and haf-5, phylogenetic tree, overexpression of wild-type and mutant GFP-tagged enzymes; Caenorhabditis elegans [Kawai 2009]
- human TAPL is cloned into pEGFP-N3 and pIRES2-EGFP resulting in TAPL with a C-terminal EGFP and TAPL co-translated EGFP, respectively, TAPL containing a C-terminal myc-tag is cloned into pcDNA3.1+, and into the retroviral vector pLPCX; Homo sapiens [Demirel 2007]
- into the expression vector pEGFP1-N1 for transfection of MC4 cells; Mus musculus [Papadopoulos 2007]
- into the pET-27b+ vector for expression in Escherichia coli BL21DE3 cells; Streptococcus parasanguinis [Chen 2006]
- into the pET29a vector for expression in Escherichia coli BL21DE3 cells; Mycobacterium tuberculosis [Hou 2008]
- into the pET41b vector for expression in Escherichia coli BL21DE3 cells; Mycobacterium tuberculosis [Hou 2008]
- into the pET5a vector for expression in Escherichia coli BL21DE3 cells; Escherichia coli [Wang 2008]
- into the pSP64 vector; Rattus norvegicus [Keusekotten 2006]
- isozyme 12A, expression of TAPL in membranes of Drosophila melanogaster S2 cells; Homo sapiens, Rattus norvegicus [Ohara 2008]
- LagD; Lactococcus lactis [Havarstein 1995]
- lctF, lctE, lctG and deletion mutants; Lactococcus lactis [Rince 1997]
- LncC-PhoA chimeras, expressed by Escherichia coli; Lactococcus lactis [Franke 1999]
- overexpression in Escherichia coli; Thermotoga maritima [Pretz 2005]
- overexpression in Escherichia coli strain XL-1 Blue; Enterococcus faecalis [Meining 2006]
- phylogenetic tree; Homo sapiens [Kawai 2009]
- plasmid pT7secA-Cys-0, a derivative of pT7secA2 that has all four cysteine codons within secA changed to serine, is used to create the monocysteine secA mutants; Escherichia coli [Jilaveanu 2007]
- recombinant baculovirus, encoding human TAP1 and TAP2, is used for infection of Sf9 cells, used for the peptide transport assay; Homo sapiens [Plewnia 2007]
- subcloned in Escherichia coli; Streptococcus gordonii [Bensing 2009]
- subtilin gene; Bacillus subtilis [Izaguirre 1997]
- TAPL containing a C-terminal His10 tag or a Strep-tag II is cloned for expression in Sf9 insect cells infected with recombinant baculovirus; Homo sapiens [Zhao 2008]
- the coding sequence of the nucleotide-binding domain of TAP1, amino acids 489-748, is cloned into the pET21a+ vector; Homo sapiens [Ernst 2006]
- the DNA fragment encoding the N-terminal 236 amino acid residues is cloned into the pET20b vector for expression in Escherichia coli BL21.19 cells; Pseudomonas aeruginosa [Yu 2006]
- the secA2 gene of Mycobacterium smegmatis is cloned from pMB208 into pMV306.kan to generate pYA810; Mycolicibacterium smegmatis [Gibbons 2007]

Purification:
- crude membranes containing TAPL are prepared from Sf9 insect cells, furthermore a SP Sepharose Fast Low column and a Zn2+-iminodiacetate column are used; Homo sapiens [Zhao 2008]
- ExeA; Aeromonas hydrophila [Howard 1996]
- inverted membrane vesicles are prepared; Escherichia coli, Bacteria [Mori 2006, Erlandson 2008a]
- mutant and wild-type enzymes partially by membrane fractionation; Caenorhabditis elegans [Kawai 2009]
- NiNTA agarose column chromatography, and gel filtration; Homo sapiens [Tumulka 2013]
- recombinant cytosolic ATP-binding domain, N-terminal His-tag; Escherichia coli [Kranitz 2002]
- recombinant nucleotide-binding domain; Escherichia coli [Schmitt 2003]
- recombinant protein expressed in Escherichia coli; Saccharomyces cerevisiae [Janas 2003]
- recombinant TAPL from membranes of Drosophila melanogaster S2 cells by detergent solubilization, and ADP or ATP affinity chromatography, not by AMP affinity; Homo sapiens, Rattus norvegicus [Ohara 2008]
- using a Blue-Sepharose CL-6B column; Mycobacterium tuberculosis [Hou 2008]
- using a His Bind purification kit; Streptococcus parasanguinis [Chen 2006]
- using a Q-Sepharose 26/10 anion-exchange column, a SP-Sepharose 16/5 cation exchange column, and a Superose 12 HR gel filtration column; Escherichia coli [Wang 2008]
- using a Zn2+-iminodiacetic acid column and a Superdex 200HR 26/60 column; Homo sapiens [Ernst 2006]
- using osmotic shock, a SP-Sepharose 26/10 packed cation-exchange column, and a Sephacryl-200 HR 16/90 packed column; Pseudomonas aeruginosa [Yu 2006]

References:
[Klein 1994] Klein, C.; Entian, K.D. Genes involved in self-protection against the lantibiotic subtilin produced by Bacillus subtilis ATCC 6633 (1994), Appl. Environ. Microbiol., 60, 2793-2801.
[Franke 1999] Franke, C.M.; Tiemersma, J.; Venema, G.; Kok, J. Membrane topology of the lactococcal bacteriocin ATP-binding cassette transporter protein LcnC. Involvement of LcnC in lactococcin a maturation (1999), J. Biol. Chem., 274, 8484-8490.
[Izaguirre 1997] Izaguirre, G.; Hansen, J.N. Use of alkaline phosphatase as a reporter polypeptide to study the role of the subtilin leader segment and the SpaT transporter in the posttranslational modifications and secretion of subtilin in Bacillus subtilis 168 (1997), Appl. Environ. Microbiol., 63, 3965-3971.
[Rince 1997] Rince, A.; Dufour, A.; Uguen, P.; Le Pennec, J.P.; Haras, D. Characterization of the lacticin 481 operon: the Lactococcus lactis genes lctF, lctE, and lctG encode a putative ABC transporter involved in bacteriocin immunity (1997), Appl. Environ. Microbiol., 63, 4252-4260.
[Havarstein 1995] Havarstein, L.S.; Diep, D.B.; Nes, I.F. A family of bacteriocin ABC transporters carry out proteolytic processing of their substrates concomitant with export (1995), Mol. Microbiol., 16, 229-240.
[Koronakis 1993] Koronakis, V.; Hughes, C. Bacterial signal peptide-independent protein export: HlyB-directed secretion of hemolysin (1993), Semin. Cell Biol., 4, 7-15.
[Howard 1996] Howard, S.P.; Meiklejohn, H.G.; Shivak, D.; Jahagirdar, R. A TonB-like protein and a novel membrane protein containing an ATP-binding cassette function together in exotoxin secretion (1996), Mol. Microbiol., 22, 595-604.
[Kranitz 2002] Kranitz, L.; Benabdelhak, H.; Horn, C.; Blight, M.A.; Holland, I.B.; Schmitt, L. Crystallization and preliminary X-ray analysis of the ATP-binding domain of the ABC transporter haemolsin B from Escherichia coli (2002), Acta Crystallogr. Sect. D, 58, 539-541.
[Janas 2003] Janas, E.; Hofacker, M.; Chen, M.; Gompf, S.; van der Does, C.; Tampe, R. The ATP hydrolysis cycle of the nucleotide-binding domain of the mitochondrial ATP-binding cassette transporter Mdl1p (2003), J. Biol. Chem., 278, 26862-26869.
[Schmitt 2003] Schmitt, L.; Benabdelhak, H.; Blight, M.; Holland, I.B.; Stubbs, M.T. Crystal structure of the nucleotide-binding domain of the ABC-transporter haemolysinB: Identification of a variable region within ABC helical domains (2003), J. Mol. Biol., 330, 333-342.
[Meining 2006] Meining, W.; Scheuring, J.; Fischer, M.; Weinkauf, S. Cloning, purification, crystallization and preliminary crystallographic analysis of SecA from Enterococcus faecalis (2006), Acta Crystallogr. Sect. F, 62, 583-585.
[Vassylyeva 2006] Vassylyeva, M.N.; Mori, H.; Tsukazaki, T.; Yokoyama, S.; Tahirov, T.H.; Ito, K.; Vassylyev, D.G. Cloning, expression, purification, crystallization and initial crystallographic analysis of the preprotein translocation ATPase SecA from Thermus thermophilus (2006), Acta Crystallogr. Sect. F, F62, 909-912.
[Benabdelhak 2005] Benabdelhak, H.; Schmitt, L.; Horn, C.; Jumel, K.; Blight, M.A.; Holland, I.B. Positive co-operative activity and dimerization of the isolated ABC ATPase domain of HlyB from Escherichia coli (2005), Biochem. J., 386, 489-495.
[Pretz 2005] Pretz, M.G.; Remigy, H.; Swaving, J.; Albers, S.V.; Garrido, V.G.; Chami, M.; Engel, A.; Driessen, A.J. Functional and structural characterization of the minimal Sec translocase of the hyperthermophile Thermotoga maritima (2005), Extremophiles, 9, 307-316.
[de Keyzer 2005] de Keyzer, J.; van der Sluis, E.O.; Spelbrink, R.E.; Nijstad, N.; de Kruijff, B.; Nouwen, N.; van der Does, C.; Driessen, A.J. Covalently dimerized SecA is functional in protein translocation (2005), J. Biol. Chem., 280, 35255-35260.
[Vassylyev 2006] Vassylyev, D.G.; Mori, H.; Vassylyeva, M.N.; Tsukazaki, T.; Kimura, Y.; Tahirov, T.H.; Ito, K. Crystal structure of the translocation ATPase SecA from Thermus thermophilus reveals a parallel, head-to-head dimer (2006), J. Mol. Biol., 364, 248-258.
[Koch 2006] Koch, J.; Guntrum, R.; Tampe, R. The first N-terminal transmembrane helix of each subunit of the antigenic peptide transporter TAP is essential for independent tapasin binding (2006), FEBS Lett., 580, 4091-4096.
[Or 2007] Or, E.; Rapoport, T. Cross-linked SecA dimers are not functional in protein translocation (2007), FEBS Lett., 581, 2616-2620.
[Chen 2006] Chen, Q.; Wu, H.; Kumar, R.; Peng, Z.; Fives-Taylor, P.M. SecA2 is distinct from SecA in immunogenic specificity, subcellular distribution and requirement for membrane anchoring in Streptococcus parasanguis (2006), FEMS Microbiol. Lett., 264, 174-181.
[Gibbons 2007] Gibbons, H.S.; Wolschendorf, F.; Abshire, M.; Niederweis, M.; Braunstein, M. Identification of two Mycobacterium smegmatis lipoproteins exported by a SecA2-dependent pathway (2007), J. Bacteriol., 189, 5090-5100.
[Wang 2008] Wang, H.; Na, B.; Yang, H.; Tai, P.C. Additional in vitro and in vivo evidence for SecA functioning as dimers in the membrane: dissociation into monomers is not essential for protein translocation in Escherichia coli (2008), J. Bacteriol., 190, 1413-1418.
[Hou 2008] Hou, J.M.; DLima, N.G.; Rigel, N.W.; Gibbons, H.S.; McCann, J.R.; Braunstein, M.; Teschke, C.M. ATPase activity of Mycobacterium tuberculosis SecA1 and SecA2 proteins and its importance to SecA2 function in macrophages (2008), J. Bacteriol., 190, 4880-4887.
[Keusekotten 2006] Keusekotten, K.; Leonhardt, R.M.; Ehses, S.; Knittler, M.R. Biogenesis of functional antigenic peptide transporter TAP requires assembly of pre-existing TAP1 with newly synthesized TAP2 (2006), J. Biol. Chem., 281, 17545-17551.
[Ernst 2006] Ernst, R.; Koch, J.; Horn, C.; Tampe, R.; Schmitt, L. Engineering ATPase activity in the isolated ABC cassette of human TAP1 (2006), J. Biol. Chem., 281, 27471-27480.
[Mori 2006] Mori, H.; Ito, K. The long alpha-helix of SecA is important for the ATPase coupling of translocation (2006), J. Biol. Chem., 281, 36249-36256.
[Perria 2006] Perria, C.L.; Rajamanickam, V.; Lapinski, P.E.; Raghavan, M. Catalytic site modifications of TAP1 and TAP2 and their functional consequences (2006), J. Biol. Chem., 281, 39839-39851.
[Sugai 2007] Sugai, R.; Takemae, K.; Tokuda, H.; Nishiyama, K. Topology inversion of SecG is essential for cytosolic SecA-dependent stimulation of protein translocation (2007), J. Biol. Chem., 282, 29540-29548.
[Demirel 2007] Demirel, O.; Waibler, Z.; Kalinke, U.; Gruenebach, F.; Appel, S.; Brossart, P.; Hasilik, A.; Tampe, R.; Abele, R. Identification of a lysosomal peptide transport system induced during dendritic cell development (2007), J. Biol. Chem., 282, 37836-37843.
[Jilaveanu 2007] Jilaveanu, L.B.; Oliver, D.B. In vivo membrane topology of Escherichia coli SecA ATPase reveals extensive periplasmic exposure of multiple functionally important domains clustering on one face of SecA (2007), J. Biol. Chem., 282, 4661-4668.
[Papadopoulos 2007] Papadopoulos, M.; Momburg, F. Multiple residues in the transmembrane helix and connecting peptide of mouse tapasin stabilize the transporter associated with the antigen-processing TAP2 subunit (2007), J. Biol. Chem., 282, 9401-9410.
[Erlandson 2008a] Erlandson, K.J.; Or, E.; Osborne, A.R.; Rapoport, T.A. Analysis of Polypeptide Movement in the SecY Channel during SecA-mediated Protein Translocation (2008), J. Biol. Chem., 283, 15709-15715.
[Zhao 2008] Zhao, C.; Haase, W.; Tampe, R.; Abele, R. Peptide specificity and lipid activation of the lysosomal transport complex ABCB9 (TAPL) (2008), J. Biol. Chem., 283, 17083-17091.
[Plewnia 2007] Plewnia, G.; Schulze, K.; Hunte, C.; Tampe, R.; Koch, J. Modulation of the antigenic peptide transporter TAP by recombinant antibodies binding to the last five residues of TAP1 (2007), J. Mol. Biol., 369, 95-107.
[Robson 2007] Robson, A.; Booth, A.E.; Gold, V.A.; Clarke, A.R.; Collinson, I. A large conformational change couples the ATP binding site of SecA to the SecY protein channel (2007), J. Mol. Biol., 374, 965-976.
[Yu 2006] Yu, L.; Yang, H.; Tai, P.C. Expression and purification of Pseudomonas aeruginosa SecA N-terminal domain: stimulation of ATPase activity of the SecAL43P mutant protein (2006), Protein Expr. Purif., 47, 629-633.
[Ahn 2009] Ahn, T.; Yun, C.H. Ca(2+)-induced stimulation of the membrane binding of Escherichia coli SecA and its association with signal peptides of secretory proteins (2009), Arch. Biochem. Biophys., 486, 125-131.
[Ohara 2008] Ohara, T.; Ohashi-Kobayashi, A.; Maeda, M. Biochemical characterization of transporter associated with antigen processing (TAP)-like (ABCB9) expressed in insect cells (2008), Biol. Pharm. Bull., 31, 1-5.
[Robson 2009] Robson, A.; Carr, B.; Sessions, R.B.; Collinson, I. Synthetic peptides identify a second periplasmic site for the plug of the SecYEG protein translocation complex (2009), FEBS Lett., 583, 207-212.
[Das 2008] Das, S.; Stivison, E.; Folta-Stogniew, E.; Oliver, D. Reexamination of the role of the amino terminus of SecA in promoting its dimerization and functional state (2008), J. Bacteriol., 190, 7302-7307.
[Bensing 2009] Bensing, B.A.; Sullam, P.M. Characterization of Streptococcus gordonii SecA2 as a paralogue of SecA (2009), J. Bacteriol., 191, 3482-3491.
[Mao 2009] Mao, C.; Hardy, S.J.; Randall, L.L. Maximal efficiency of coupling between ATP hydrolysis and translocation of polypeptides mediated by SecB requires two protomers of SecA (2009), J. Bacteriol., 191, 978-984.
[Cooper 2008] Cooper, D.B.; Smith, V.F.; Crane, J.M.; Roth, H.C.; Lilly, A.A.; Randall, L.L. SecA, the motor of the secretion machine, binds diverse partners on one interactive surface (2008), J. Mol. Biol., 382, 74-87.
[Kawai 2009] Kawai, H.; Tanji, T.; Shiraishi, H.; Yamada, M.; Iijima, R.; Inoue, T.; Kezuka, Y.; Ohashi, K.; Yoshida, Y.; Tohyama, K.; Gengyo-Ando, K.; Mitani, S.; Arai, H.; Ohashi-Kobayashi, A.; Maeda, M. Normal formation of a subset of intestinal granules in Caenorhabditis elegans requires ABC transporters HAF-4 and HAF-9, which are highly homologous to human lysosomal peptide transporter TAPL (TAP-like) (2009), Mol. Biol. Cell, 20, 2979-2990.
[Zimmer 2008] Zimmer, J.; Nam, Y.; Rapoport, T.A. Structure of a complex of the ATPase SecA and the protein-translocation channel (2008), Nature, 455, 936-943.
[Erlandson 2008b] Erlandson, K.J.; Miller, S.B.; Nam, Y.; Osborne, A.R.; Zimmer, J.; Rapoport, T.A. A role for the two-helix finger of the SecA ATPase in protein translocation (2008), Nature, 455, 984-987.
[Demirel 2010] Demirel, O.; Bangert, I.; Tampé, R.; Abele, R. Tuning the cellular trafficking of the lysosomal peptide transporter TAPL by its N-terminal domain (2010), Traffic, 11, 383-393.
[Bucking 2012] Bucking, C.; Schulte, P. Environmental and nutritional regulation of expression and function of two peptide transporter (PepT1) isoforms in a euryhaline teleost (2012), Comp. Biochem. Physiol. A, 161, 379-387.
[Geissler 2010] Geissler, S.; Zwarg, M.; Knütter, I.; Markwardt, F.; Brandsch, M. The bioactive dipeptide anserine is transported by human proton-coupled peptide transporters (2010), FEBS J., 277, 790-795.
[Hammes 2010] Hammes, U.; Meier, S.; Dietrich, D.; Ward, J.; Rentsch, D. Functional properties of the Arabidopsis peptide transporters AtPTR1 and AtPTR5 (2010), J. Biol. Chem., 285, 39710-39717.
[Malle 2011] Malle, E.; Zhou, H.; Neuhold, J.; Spitzenberger, B.; Klepsch, F.; Pollak, T.; Bergner, O.; Ecker, G.; Stolt-Bergner, P. Random mutagenesis of the prokaryotic peptide transporter YdgR identifies potential periplasmic gating residues (2011), J. Biol. Chem., 286, 23121-23131.
[Flaten 2011] Flaten, G.; Kottra, G.; Stensen, W.; Isaksen, G.; Karstad, R.; Svendsen, J.; Daniel, H.; Svenson, J. In vitro characterization of human peptide transporter hPEPT1 interactions and passive permeation studies of short cationic antimicrobial peptides (2011), J. Med. Chem., 54, 2422-2432.
[Weichert 2012] Weichert, A.; Brinkmann, C.; Komarova, N.; Dietrich, D.; Thor, K.; Meier, S.; Grotemeyer, M.; Rentsch, D. AtPTR4 and AtPTR6 are differentially expressed, tonoplast-localized members of the peptide transporter/nitrate transporter 1 (PTR/NRT1) family (2012), Planta, 235, 311-323.
[Herget 2011] Herget, M.; Baldauf, C.; Schölz, C.; Parcej, D.; Wiesmüller, K.; Tampe, R.; Abele, R.; Bordignon, E. Conformation of peptides bound to the transporter associated with antigen processing (TAP) (2011), Proc. Natl. Acad. Sci. USA, 108, 1349-1354.
[Jensen 2012] Jensen, J.; Ernst, H.; Wang, X.; Hald, H.; Ditta, A.; Ismat, F.; Rahman, M.; Mirza, O. Functional investigation of conserved membrane-embedded glutamate residues in the proton-coupled peptide transporter YjdL (2012), Protein Pept. Lett., 19, 282-287.
[Chaudhary 2015] Chaudhary, A.S.; Jin, J.; Chen, W.; Tai, P.C.; Wang, B. Design, syntheses and evaluation of 4-oxo-5-cyano thiouracils as SecA inhibitors (2015), Bioorg. Med. Chem., 23, 105-117.
[Poirier 2012] Poirier, A.; Belli, S.; Funk, C.; Otteneder, M.B.; Portmann, R.; Heinig, K.; Prinssen, E.; Lazic, S.E.; Rayner, C.R.; Hoffmann, G.; Singer, T.; Smith, D.E.; Schuler, F. Role of the intestinal peptide transporter PEPT1 in oseltamivir absorption: in vitro and in vivo studies (2012), Drug Metab. Dispos., 40, 1556-1565.
[Tumulka 2013] Tumulka, F.; Roos, C.; Loehr, F.; Bock, C.; Bernhard, F.; Doetsch, V.; Abele, R. Conformational stabilization of the membrane embedded targeting domain of the lysosomal peptide transporter TAPL for solution NMR (2013), J. Biomol. NMR, 57, 141-154.
[Chen 2015] Chen, Y.; Bauer, B.W.; Rapoport, T.A.; Gumbart, J.C. Conformational changes of the clamp of the protein translocation ATPase SecA (2015), J. Mol. Biol., 427, 2348-2359.
[Prabudiansyah 2015] Prabudiansyah, I.; Kusters, I.; Driessen, A.J. In vitro interaction of the housekeeping SecA1 with the accessory SecA2 protein of Mycobacterium tuberculosis (2015), PLoS ONE, 10, e0128788.
[Warsi 2015] Warsi, J.; Hosseinzadeh, Z.; Elvira, B.; Pelzl, L.; Shumilina, E.; Zhang, D.E.; Lang, K.S.; Lang, P.A.; Lang, F. USP18 sensitivity of peptide transporters PEPT1 and PEPT2 (2015), PLoS ONE, 10, e0129365.
[Beale 2015] Beale, J.H.; Parker, J.L.; Samsudin, F.; Barrett, A.L.; Senan, A.; Bird, L.E.; Scott, D.; Owens, R.J.; Sansom, M.S.; Tucker, S.J.; Meredith, D.; Fowler, P.W.; Newstead, S. Crystal structures of the extracellular domain from PepT1 and PepT2 provide novel insights into mammalian peptide transport (2015), Structure, 23, 1889-1899.
[Komarova 2012] Komarova, N.; Meier, S.; Meier, A.; Grotemeyer, M.; Rentsch, D. Determinants for Arabidopsis peptide transporter targeting to the tonoplast or plasma membrane (2012), Traffic, 13, 1090-1105.